Text mining of the figure suggests these Homo sapiens genes: TLR1, TLR2, TLR6, JAK2, JAK1, TIRAP, STAT1, MYD88, IRAK1, IRF7, TRAF3, TRAF6, TANK, IRF3, IFNGR2, IFNGR1

Caption: Overview of the TLR-dependent and JAK/STAT-dependent signaling pathways in microglia. TLRs 1, 2, 5, 6, 7, 8 and 9 trigger the classical myeloid differentiation primary response gene (88) (MyD88)-dependent signaling pathway. TLR3 triggers an alternative MyD88-independent, TIR-domain-containing, adapter-inducing IFN-β (TRIF)-dependent pathway through the TRIF. TLR4 triggers both the MyD88-dependent pathway through TIR domain-containing adaptor protein (TIRAP)–MyD88 interaction and the MyD88-independent pathway through TRIF-related adapter molecule (TRAM)–TRIF interaction. The MyD88-dependent pathway results in the activation of NF-κB, mitogen-activated protein kinase (MAPK) or IRF7 downstream signaling pathways (the latest upon TLR9 activation) through the IL receptor-associated kinase (IRAK) complex (which includes four subunits: two kinases, IRAK-1 and 4, and two non-catalytic units, IRAK-2 and M) and the TNF receptor-associated factor-6 (TRAF6). The MyD88-independent pathway results in the activation of IRF3 through the use of two kinases (IκB kinase-ɛ (IKKɛ) and TANK-binding kinase-1 (TBK1)). The TRAF family member-associated NF-κB activator (TANK) interacts with NF-κB essential modulator (NEMO), TBK1 and IKKβ, and may therefore bridge the MyD88-dependent and MyD88-independent pathways. The ligation of the IFN-γ receptor (IFNGR) with IFN-γ leads to the activation of Jak1and Jak2. STAT1 is phosphorylated by Jak kinases and translocates to the nucleus. Socs counteract STAT1 activation
Paper: The executioners sing a new song: killer caspases activate microglia. J L Venero, et al. Cell Death Differ. 2011 Nov;18(11):1679-1691. PMC3190105, F1
Pathway figure: TLR-dependent and JAK/STAT-dependent signaling pathways in microglia
